# Sulfotransferase family cytosolic 2B member 1 (GH11818p, St1, UniProt Q7K2T0)

Organism: not recorded
EC: 2.8.2.-

## Reactions catalysed
Phosphoadenosine phosphosulfate + Propyl alcohol => Adenosine 3',5'-diphosphate + Propyl sulfate
Phosphoadenosine phosphosulfate + Dehydroepiandrosterone => Adenosine 3',5'-diphosphate + Dehydroepiandrosterone sulfate